diphosphate:beta-D-fructose-6-phosphate 1-phosphotransferase
KEGG reaction R02073

[Equation]
Diphosphate + beta-D-Fructose 6-phosphate <=> Orthophosphate + beta-D-Fructose 1,6-bisphosphate

[Compounds]
  Orthophosphate (C00009, H3PO4)
  Diphosphate (C00013, H4P2O7)
  beta-D-Fructose 6-phosphate (C05345, C6H13O9P)
  beta-D-Fructose 1,6-bisphosphate (C05378, C6H14O12P2)

[Substrate-product pairs]
  beta-D-Fructose 6-phosphate / beta-D-Fructose 1,6-bisphosphate (RC00017)

[Enzymes]
  diphosphate---fructose-6-phosphate 1-phosphotransferase (EC 2.7.1.90)

[Orthologs]
  diphosphate-dependent phosphofructokinase (pfp, PFP, K00895): Arabidopsis AT1G12000, AT1G20950, AT1G76550, MEE51
  ATP-dependent phosphofructokinase / diphosphate-dependent phosphofructokinase (pfk, pfp, K21071)
